Signalling family: CD160 signalling
Organism: Mus musculus
Source: CellChatDB v2

Ligand -> receptor pairs (+ joins subunits):
Cd160 -> Tnfrsf14 (cell-cell contact; PMID 21959263, 18193050)

Ligand-side genes: Cd160 (CD160 antigen)
Receptor genes: Tnfrsf14 (Tumor necrosis factor receptor superfamily member 14)